Protein: PANX1 (pannexin 1)
Species: Homo sapiens
Database: PhosphoSitePlus regulatory sites
Protein type: Cell adhesion; Membrane protein, integral; Membrane protein, multi-pass
UniProt: Q96RD7

Modified sites with a known effect (3):
- Y10 phosphorylation: IAQLATEyVFSDFLL | function: activity, induced | process: carcinogenesis, induced; cell growth, induced | PMID 37056395
- Y150 phosphorylation: MEELDKVyNRAIKAA | domain Innexin | function: intracellular localization | PMID 33405952
- Y199 phosphorylation: KYPIVEQyLKTKKNS | domain Innexin | function: activity, induced; intracellular localization | note: induces vasoconstriction | PMID 30814251
